Organism: Homo sapiens
Type: enzyme
EC: 2.7.11.1, 2.7.11.26
Location: Nucleus; Cytoplasm
General function: Involved in protein kinase activity
Specific function: Casein kinases are operationally defined by their preferential utilization of acidic proteins such as caseins as substrates. It can phosphorylate a large number of proteins. Participates in Wnt signaling. Central component of the circadian clock. May act as a negative regulator of circadian rhythmicity by phosphorylating PER1 and PER2. Retains PER1 in the cytoplasm
Domains: Pkinase (PF00069)

Associated metabolites:
Adenosine triphosphate; ADP

Gene Ontology:
Function: protein kinase activity; protein serine/threonine kinase activity; transferase activity; transferase activity, transferring phosphorus-containing groups; kinase activity; nucleoside binding; purine nucleoside binding; adenyl nucleotide binding; adenyl ribonucleotide binding; atp binding; catalytic activity; binding
Process: phosphorylation; protein amino acid phosphorylation; metabolic process; phosphate metabolic process; phosphorus metabolic process; cellular metabolic process

References:
PMID 14702039, PMID 15489334, PMID 18669648, PMID 19690332, PMID 18691976, PMID 19369195, PMID 17081983, PMID 19413330, PMID 18220336, PMID 16959974, PMID 17344846, PMID 17192257, PMID 11165242, PMID 8786104, PMID 15070676, PMID 16618118, PMID 15800623

Protein: Casein kinase I isoform delta (gene CSNK1D, UniProt P48730, HMDBP09458, locus 17q25); also called CKI-delta, CKId